9 reactions in ModelSEED biochemistry, ordered through shared intermediates.

1. S-Adenosyl-L-methionine:3,5,7,3',4'-pentahydroxyfavone 3-O-methyltransferase (rxn01556): S-Adenosyl-L-methionine + Quercetin <=> S-Adenosyl-homocysteine + H+ + 3-O-Methylquercetin. EC 2.1.1.76
2. S-Adenosyl-L-methionine:3',4',5,7-tetrahydroxy-3-methoxyflavone 7-O-methyltransferase (rxn03633): S-Adenosyl-L-methionine + 3-O-Methylquercetin <=> S-Adenosyl-homocysteine + H+ + 3,7-Di-O-methylquercetin. EC 2.1.1.82
3. RXN-8262.c (rxn24726): S-Adenosyl-L-methionine + Quercetin <=> S-Adenosyl-homocysteine + 2 H+ + Isorhamnetin. EC 2.1.1.-
4. 3'-methylquercetin 3-O-methyltransferase (rxn42713): S-Adenosyl-L-methionine + Isorhamnetin <=> S-Adenosyl-homocysteine + H+ + 3,3'-dimethylquercetin
5. unnamed reaction (rxn41435): S-Adenosyl-L-methionine + Quercetin <=> S-Adenosyl-homocysteine + 2 H+ + Rhamnetin
6. unnamed reaction (rxn41763): S-Adenosyl-L-methionine + Rhamnetin <=> S-Adenosyl-homocysteine + H+ + 7,4'-dimethylquercetin
7. unnamed reaction (rxn42624): S-Adenosyl-L-methionine + 3-O-Methylquercetin <=> S-Adenosyl-homocysteine + 2 H+ + 3,3'-dimethylquercetin
8. unnamed reaction (rxn46538): S-Adenosyl-L-methionine + Rhamnetin <=> S-Adenosyl-homocysteine + H+ + 7,3'-dimethylquercetin
9. unnamed reaction (rxn48225): S-Adenosyl-L-methionine + Rhamnetin <=> S-Adenosyl-homocysteine + 3,7-Di-O-methylquercetin

These steps belong to the MetaCyc pathway polymethylated quercetin biosynthesis.
Classes: Flavone Biosynthesis; Flavonoid Biosynthesis; Phenylpropanoid Derivative Biosynthesis; Secondary Metabolite Biosynthesis
Contains: methylquercetin biosynthesis